LCK: pathway-derived functional interactions
Reactome functional interaction network. Organism: Homo sapiens.

LCK acts on [activation, catalysis, inhibition, same complex, shared input] PTPN11.
LCK acts on [activation, catalysis, same complex, same reaction, shared input] GRAP2, VAV1.
LCK acts on [activation, catalysis, same complex, same reaction] LAT.
LCK acts on [activation, catalysis, same complex, shared input] SHC1.
LCK acts on [activation, catalysis, same reaction] LCP2.
LCK acts on [activation, catalysis] PRKCQ, VAV2.
LCK acts on [activation, inhibition] GNAI2.
LCK acts on [activation, same complex, same reaction, shared input] EPHA3, EPHA4, ITK.
LCK acts on [activation, same complex, same reaction] SOCS1, SOCS3.
LCK acts on [activation, same complex, shared input] CBL, PIK3CA, PIK3R1, STAT1, STAT3.
LCK acts on [activation, same reaction] EFNA1, EPHA1, EPHA2, MAP2K1, MAP2K2.
LCK acts on [activation] ABL1, AFDN, AKT1, BCAR1, DAPP1, DBNL, DOK1, EGF, EGFR, HRAS, IKZF3, KRAS, MAP4K1, MAPK11, MAPK14, MAPK8, MAPK9, NFKB1, NFKBIA, NGEF, NRAS, PRKCB, PRKCD, PRKCE, PRKCZ, PTK2, PXN, RELA, SGMS1, SMPD1, SNCA, TRPV6, UGCG.
LCK acts on [catalysis, same complex, shared input] B2M, BTK, CTLA4, GRB2, HLA-E, KLRC2, KLRD1, KLRK1, PLCG1, PLCG2, SOS1, TREM2, TYROBP, ZAP70.
LCK acts on [catalysis] CD74, CDC42, HLA-DMA, HLA-DOA, PECAM1, RAC1, VAV3.
LCK acts on and is acted on by [activation, catalysis, same complex, same reaction, shared input] CD28, CD80, CD86.
LCK acts on and is acted on by [activation, catalysis, same complex, shared input] PTPN6.
LCK acts on and is acted on by [activation, catalysis] CSK, PAG1.
LCK acts on and is acted on by [activation, same complex] EFNB1, EPHB1, EPHB2.
LCK acts on and is acted on by [activation] RHOA.
LCK acts on and is acted on by [catalysis, same complex, shared input] CD247, CD274, CD3D, CD3E, CD3G, CD4, HLA-DPA1, HLA-DPB1, HLA-DQA1, HLA-DQA2, HLA-DQB1, HLA-DQB2, HLA-DRA, HLA-DRB1, HLA-DRB3, HLA-DRB4, HLA-DRB5, PDCD1, PDCD1LG2, TRAC, TRAV19, TRAV29DV5, TRAV8-4, TRBC1, TRBV12-3, TRBV7-9.
LCK acts on and is acted on by [catalysis, same reaction, shared input] FYN.
LCK acts on and is inhibited (-) by [activation, inhibition] DOK2, GNAI1, GNAI3, GNAO1, GNAZ, RGS1.
LCK inhibits (-) [inhibition, same complex, shared input] IL2, IL2RA, IL2RG, JAK3.
LCK is acted on by [activation, same complex, same reaction, shared input] JAK2, PDGFB, PDGFRB.
LCK is acted on by [activation, same complex, shared input] PTK2B.
LCK is acted on by [activation, same reaction] CXCL12, CXCR4, GNB1, GNG2.
LCK is acted on by [activation] CRIPTO, GPC1, IL12A, IL12B, IL12RB1, IL12RB2, IL1RAP, IL1RL1, IL33, IRAK1, IRAK4, MYD88, PTPN13, S1PR1, TRAF6, TYK2.
LCK is acted on by [catalysis] LYN, PTPN22, SRC, YES1.
LCK is acted on by [expression control] ETS1, SP1, TCF12.
LCK is functionally linked, without direction, to [activation, catalysis, inhibition] PTPRC.
LCK is functionally linked, without direction, to [activation, inhibition, same complex, shared input] STAT5A, STAT5B.
LCK is functionally linked, without direction, to [catalysis, inhibition] PTPRJ.
LCK is functionally linked, without direction, to [same complex, same reaction, shared input] IL2RB, JAK1.
LCK is functionally linked, without direction, to [same complex, same reaction] CISH.
LCK is functionally linked, without direction, to [same complex, shared input] CD8A, CD8B, EFNA5, EPHA5, EPHA6, EPHA7, FLT3, FLT3LG, GAB2, HLA-A, IRS1, IRS2, KIT, KITLG, MAPK1, MAPK3, PIK3CB, PIK3CD, PIK3CG, PIK3R2, PIK3R5, PIK3R6, RHOH, SH2B2, SH3BP2, SLA2, SOCS2, STAM, STAM2, SYK, TRAV3, TRB.
LCK is functionally linked, without direction, to [same complex] BLNK.
LCK is functionally linked, without direction, to [same reaction] RAF1.
LCK is inhibited by (-) [inhibition, same complex, shared input] RASA1.
LCK is inhibited by (-) [inhibition] CD101, SLA.